# FMN regulon

Organism: Bifidobacterium dentium Bd1
Source: RegPrecise 3
Regulator type: RNA regulatory element
Size: 2 genes in 1 operons
Method: comparative genomics reconstruction; positions are relative to the first gene's start codon

Regulated operons:
- ribU-ecfAAT. Element: ACAAGTTTCAGGGAA... at -157 (score 76.8). Genes: ribU (BDP_1337): Substrate-specific component RibU of riboflavin ECF transporter; ecfAAT (BDP_1338): Duplicated ATPase component of energizing module of riboflavin ECF transporter / Transmembrane component of energizing module of riboflavin ECF transporter / Transmembrane component of energizing module of riboflavin ECF transporter.

Biological process: Riboflavin biosynthesis
Effector: Flavin mononucleotide
Regulator family: RF00050
Regulog: FMN - Bifidobacteriaceae
